MNXR186235: reaction in the MetaNetX namespace

Reaction: 3-deoxycapsidiol + Flavin + H2O = (+)-5-epi-aristolochene + Reduced flavin + O2
Not balanced or not checked.

The same reaction in each source database:
- ModelSEED rxn45318: O2 + 5-Epiaristolochene + Reduced flavin = H2O + H+ + Flavin + 1beta-hydroxy-5-epiaristolochene
